Type: synthetic organic

Targets:
- D1 receptor [DRD1] (antagonist, family selective; pKd 9.5; human; PMID 2168520)
- D5 receptor [DRD5] (antagonist, family selective; pKd 9.2; human; PMID 8051291)

Ligand: [3H]SCH-23390